Tox (MGI:MGI:2181659)
GO-CAM causal activity model. Organism: Mus musculus.

Annotated activities:
- Tox acts causally upstream of or within Peyer's patch development [PMID 20818394]
- Tox acts causally upstream of or within lymphocyte differentiation (occurs in group 3 innate lymphoid cell) [PMID 20818394]
- Tox acts causally upstream of or within lymph node development [PMID 20818394]
- Tox acts causally upstream of or within positive regulation of natural killer cell differentiation [PMID 20818394]